Phosphorous Acids
Homo sapiens, Comparative Toxicogenomics Database, MeSH D010757

Phosphorous Acids results in decreased activity of protein:
- ACHE, PNPLA6 (PMID 20035729)
